EC 2.3.1.214: pelargonidin 3-O-(6-caffeoylglucoside) 5-O-(6-O-malonylglucoside) 4'''-malonyltransferase

Class: Transferases (EC 2.-.-.-) > Acyltransferases (EC 2.3.-.-) > Transferring groups other than amino-acyl groups (EC 2.3.1.-)
Reaction catalysed:
- 4'''-demalonylsalvianin + malonyl-CoA = salvianin + CoA
Rhea reactions: 4'''-demalonylsalvianin + malonyl-CoA = salvianin + CoA (RHEA:35515)
Comments:
- Isolated from the plant Salvia splendens (scarlet sage).
Pathways recorded on its proteins:
- Pigment biosynthesis; anthocyanin biosynthesis (1)

Swiss-Prot proteins (1 in 1 organisms):
- Salvia splendens (Scarlet sage): Q6TXD2
